Pathway figure: Serine/threonine kinase Akt, also known as protein kinase B (PKB), has become a major focus of attention because of its critical regulatory role in diverse cellular processes, including cancer progression
Paper: Inhibition of Cell Proliferation and MAP Kinase and Akt Pathways in Oral Squamous cell Carcinoma by Genistein and Biochanin A. Tara L. Johnson, et al. Evid Based Complement Alternat Med. 2010 Sep;7(3):351-358. PMC2887331, Figure 2
Candidate Homo sapiens genes, from OCR of the figure and alias matching: PTEN, MTOR, BAD, HIF1A

Caption: The serine/threonine kinase Akt, also known as protein kinase B (PKB), has become a major focus of attention because of its critical regulatory role in diverse cellular processes, including cancer progression. Activation of growth factor receptors (GFRs) is one of the major mechanisms responsible for upregulation of Akt signaling which in turn include activation of oncoproteins and inactivation of tumor suppressors intersecting the Akt signal transduction pathway. The Akt cascade is activated by receptor tyrosine kinases, and other stimuli that induce the production of phosphatidylinositol 3,4,5 triphosphates [PtdIns(,,)P3P] by phosphoinositide 3-kinase (PI3K). These lipids serve as plasma membrane docking sites for proteins with pleckstrin-homology (PH) domains, including Akt and its upstream activator PDK1. Akt regulates cell growth through its effects on the mTOR and p70 S6 kinase pathways, as well as cell cycle and cell proliferation through its direct action on CDK inhibitors and levels of cyclin D1. Akt is a major mediator of cell survival through direct inhibition of pro-apoptotic signals such as Bad and the Forkhead family of transcription factors.
